Rasa2: innate immunity interactions
Curated in InnateDB. Organism: Mus musculus.

- Tal1 interacts with Rasa2 (physical association; Rasa2 dna). chromatin immunoprecipitation assay, hematopoietic progenitor cell, hematopoietic cell line, PMID 19346495